cdc42se1 (ZFIN:ZDB-GENE-030131-9260)
GO-CAM causal activity model. Organism: Danio rerio.

Annotated activities:
- cdc42se1 acts causally upstream of or within midbrain-hindbrain boundary morphogenesis [PMID 22223680]